AT5G52660, myb family transcription factor (Arabidopsis thaliana)

Lipid-related gene in the LIPID MAPS Proteome Database (LMP011141). Gene ID 835343. UniProt Q8H0W3.

Function: Probable transcription factor. {ECO:0000250}.
Similarity: Contains 1 HTH myb-type DNA-binding domain. {ECO:0000255 PROSITE-ProRule:PRU00625}.
Subcellular Location: Nucleus {ECO:0000255 PROSITE- ProRule:PRU00625}.
GO function: DNA binding (IEA); chromatin binding (IEA); sequence-specific DNA binding transcription factor activity (ISS)
GO process: response to abscisic acid (IEP); response to cadmium ion (IEP); response to ethylene (IEP); response to gibberellin (IEP); response to jasmonic acid (IEP); response to salicylic acid (IEP); response to salt stress (IEP); transcription, DNA-templated (IEA)
GO component: nucleus (IEA)